Curated chemical-gene interactions, Comparative Toxicogenomics Database
Organism: organism not stated

The compound results in decreased activity of protein:
- MAP2K1, MAP2K2 (PMID 23587417)

Compound: N-(3,4-difluoro-2-(2-fluoro-4-iodophenylamino)-6-methoxyphenyl)-1-(2,3-dihydroxypropyl)cyclopropane-1-sulfonamide (MeSH C544830)
